BioModels MODEL1011080002: Cottret2010_B_cicadellinicola_Met_Net (part 3 of 4)

Publication: PMID 20838465

This is metabolic network reconstruction of Baumannia cicadellinicola described in the article
Graph-Based Analysis of the Metabolic Exchanges between Two Co-Resident Intracellular Symbionts, Baumannia cicadellinicola and Sulcia muelleri, with Their Insect Host, Homalodisca coagulata.
Cottret L, Milreu PV, Acuña V, Marchetti-Spaccamela A, Stougie L, Charles H, Sagot MF. PLoS Comput Biol. 2010 Sep 2;6(9). pii: e1000904. PMID: 20838465 , DOI: 10.1371/journal.pcbi.1000904
Abstract:
Endosymbiotic bacteria from different species can live inside cells of the same eukaryotic organism. Metabolic exchanges occur between host and bacteria but also between different endocytobionts. Since a complete genome annotation is available for both, we built the metabolic network of two endosymbiotic bacteria, Sulcia muelleri and Baumannia cicadellinicola, that live inside specific cells of the sharpshooter Homalodisca coagulata and studied the metabolic exchanges involving transfers of carbon atoms between the three. We automatically determined the set of metabolites potentially exogenously acquired (seeds) for both metabolic networks. We show that the number of seeds needed by both bacteria in the carbon metabolism is extremely reduced. Moreover, only three seeds are common to both metabolic networks, indicating that the complementarity of the two metabolisms is not only manifested in the metabolic capabilities of each bacterium, but also by their different use of the same environment. Furthermore, our results show that the carbon metabolism of S. muelleri may be completely independent of the metabolic network of B. cicadellinicola. On the contrary, the carbon metabolism of the latter appears dependent on the metabolism of S. muelleri, at least for two essential amino acids, threonine and lysine. Next, in order to define which subsets of seeds (precursor sets) are sufficient to produce the metabolites involved in a symbiotic function, we used a graph-based method, PITUFO, that we recently developed. Our results highly refine our knowledge about the complementarity between the metabolisms of the two bacteria and their host. We thus indicate seeds that appear obligatory in the synthesis of metabolites are involved in the symbiotic function. Our results suggest both B. cicadellinicola and S. muelleri may be completely independent of the metabolites provided by the co-resident endocytobiont to produce the carbon backbone of the metabolites provided to the symbiotic system (ie., thr and lys are only exploited by B. cicadellinicola to produce its proteins).
This model was downloaded as a supplement to the article.

88. NA: 1-hydroxy-2-methyl-2-(E)-butenyl 4-diphosphate + H+ + NAD(P)H => isopentenyl diphosphate + NAD(P)+ + H2O
   GENE_ASSOCIATION: ( BCI_0558_ispH ) PROTEIN_ASSOCIATION: ( 4-hydroxy-3-methylbut-2-enyl diphosphate reductase//ISPH2-RXN ) PROTEIN_CLASS: 1.17.1.2 SUBSYSTEM: methylerythritol phosphate pathway SIDE: PROTON SIDE: NADH__45__P__45__OR__45__NOP SIDE: NAD__45__P__45__OR__45__NOP SIDE: WATER COFACTOR: NADH__45__P__45__OR__45__NOP COFACTOR: NAD__45__P__45__OR__45__NOP GENERIC: true TYPE: small HOLE: false
89. 3-phosphoshikimate 1-carboxyvinyltransferase: shikimate-3-phosphate + phosphoenolpyruvate => 5-enolpyruvyl-shikimate-3-phosphate + phosphate
   GENE_ASSOCIATION: ( BCI_0253_aroA ) PROTEIN_ASSOCIATION: ( 3-phosphoshikimate 1-carboxyvinyltransferase ) PROTEIN_CLASS: 2.5.1.19 SUBSYSTEM: chorismate biosynthesis SIDE: PHOSPHO__45__ENOL__45__PYRUVATE SIDE: __124__Pi__124__ GENERIC: false TYPE: small HOLE: false
90. NA: coenzyme A + pyruvate + NAD+ => acetyl-CoA + CO2 + NADH
   GENE_ASSOCIATION: ( BCI_0510_lpdA ) or ( BCI_0512_aceE ) or ( BCI_0511_aceF ) PROTEIN_ASSOCIATION: ( pyruvate dehydrogenase complex, E3 component, dihydrolipoamide dehydrogenase ) or ( pyruvate dehydrogenase subunit E1//RXN0-1134 ) or ( pyruvate dehydrogenase complex, E2 component, dihydrolipoamide acetyltransferase ) PROTEIN_CLASS: 1.2.1.- SUBSYSTEM: respiration (anaerobic) SUBSYSTEM: superpathway of glycolysis, pyruvate dehydrogenase, TCA, and glyoxylate bypass SUBSYSTEM: pyruvate fermentation to acetate II SIDE: CO__45__A SIDE: NAD SIDE: NADH COFACTOR: CO__45__A COFACTOR: NAD COFACTOR: ACETYL__45__COA COFACTOR: NADH GENERIC: false TYPE: small HOLE: false
91. Pantothenate kinase: pantothenate + ATP => ADP + D-4'-phosphopantothenate
   GENE_ASSOCIATION: ( BCI_0359_coaA ) PROTEIN_ASSOCIATION: ( pantothenate kinase ) PROTEIN_CLASS: 2.7.1.33 SUBSYSTEM: coenzyme A biosynthesis SIDE: ATP SIDE: ADP COFACTOR: ATP COFACTOR: ADP GENERIC: false TYPE: small HOLE: false
92. Phosphoribosylaminoimidazolecarboxamide formyltransferase: aminoimidazole carboxamide ribonucleotide + 10-formyl-tetrahydrofolate => tetrahydrofolate + phosphoribosyl-formamido-carboxamide
   GENE_ASSOCIATION: ( BCI_0035_purH ) PROTEIN_ASSOCIATION: ( bifunctional purine biosynthesis protein PurH ) PROTEIN_CLASS: 2.1.2.3 SUBSYSTEM: purine nucleotides de novo biosynthesis II SUBSYSTEM: purine nucleotides de novo biosynthesis I SIDE: _10__45__FORMYL__45__THF SIDE: THF COFACTOR: _10__45__FORMYL__45__THF COFACTOR: THF GENERIC: false TYPE: small HOLE: false
93. NA: 1-deoxy-D-xylulose 5-phosphate + NADPH => 2-C-methyl-D-erythritol-4-phosphate + NADP+
   GENE_ASSOCIATION: ( BCI_0531_dxr ) PROTEIN_ASSOCIATION: ( 1-deoxy-D-xylulose 5-phosphate reductoisomerase//DXPREDISOM-RXN ) PROTEIN_CLASS: 1.1.1.267 SUBSYSTEM: methylerythritol phosphate pathway SIDE: NADPH SIDE: NADP COFACTOR: NADPH COFACTOR: NADP GENERIC: false TYPE: small HOLE: false
94. Transketolase: D-erythrose-4-phosphate + D-xylulose-5-phosphate <=> D-glyceraldehyde-3-phosphate + fructose-6-phosphate
   GENE_ASSOCIATION: ( BCI_0075_tktA ) PROTEIN_ASSOCIATION: ( transketolase//1TRANSKETO-RXN ) PROTEIN_CLASS: 2.2.1.1 SUBSYSTEM: pentose phosphate pathway SUBSYSTEM: pentose phosphate pathway (partial) SUBSYSTEM: pentose phosphate pathway (non-oxidative branch) SUBSYSTEM: formaldehyde assimilation II (RuMP Cycle) GENERIC: false TYPE: small HOLE: false
95. 4-(cytidine 5'-diphospho)-2-C-methyl-D-erythritol kinase: ATP + 4-(cytidine 5'-diphospho)-2-C-methyl-D-erythritol => 2-phospho-4-(cytidine 5'-diphospho)-2-C-methyl-D-erythritol + ADP
   GENE_ASSOCIATION: ( BCI_0292_ispE ) PROTEIN_ASSOCIATION: ( 4-diphosphocytidyl-2C-methyl-D-erythritol kinase//2.7.1.148-RXN ) PROTEIN_CLASS: 2.7.1.148 SUBSYSTEM: methylerythritol phosphate pathway SIDE: ATP SIDE: ADP COFACTOR: ATP COFACTOR: ADP GENERIC: false TYPE: small HOLE: false
96. NA: 3,4-dihydroxy-2-butanone-4-P + 5-amino-6-ribitylamino-2,4(1H,3H)-pyrimidinedione => 6,7-dimethyl-8-(1-D-ribityl)lumazine + 2 H2O + phosphate
   GENE_ASSOCIATION: ( BCI_0602_ribH ) PROTEIN_ASSOCIATION: ( 6,7-dimethyl-8-ribityllumazine synthase ) PROTEIN_CLASS: NA SUBSYSTEM: flavin biosynthesis SIDE: WATER SIDE: __124__Pi__124__ GENERIC: false TYPE: small HOLE: false
97. 3-methyl-2-oxobutanoate hydroxymethyltransferase: 2-keto-isovalerate + H2O + 5,10-methylene-THF => 2-dehydropantoate + tetrahydrofolate
   GENE_ASSOCIATION: ( BCI_0230_panB ) PROTEIN_ASSOCIATION: ( 3-methyl-2-oxobutanoate hydroxymethyltransferase (Ketopantoate hydroxymethyltransferase) (KPHMT)//3-CH3-2-OXOBUTANOATE-OH-CH3-XFER-RXN//3-methyl-2-oxobutanoate hydroxymethyltransferase ) PROTEIN_CLASS: 2.1.2.11 SUBSYSTEM: pantothenate biosynthesis I SIDE: WATER SIDE: METHYLENE__45__THF SIDE: THF COFACTOR: METHYLENE__45__THF COFACTOR: THF GENERIC: false TYPE: small HOLE: false
98. Phosphoribosyl-AMP cyclohydrolase: phosphoribosyl-AMP + H2O => phosphoribosylformiminoAICAR-phosphate
   GENE_ASSOCIATION: ( BCI_0398_hisI ) PROTEIN_ASSOCIATION: ( phosphoribosyl-AMP cyclohydrolase//HISTCYCLOHYD-RXN ) PROTEIN_CLASS: 3.5.4.19 SUBSYSTEM: histidine biosynthesis I SIDE: WATER GENERIC: false TYPE: small HOLE: false
99. NA: malate + menaquinone-8 => oxaloacetate + menaquinol
   GENE_ASSOCIATION: ( BCI_0001_mqo ) PROTEIN_ASSOCIATION: ( malate:quinone oxidoreductase//MALATE-DEHYDROGENASE-(ACCEPTOR)-RXN ) PROTEIN_CLASS: 1.1.99.16 SUBSYSTEM: TCA cycle variation II SIDE: VITAMIN_K_2 SIDE: REDUCED__45__MENAQUINONE GENERIC: false TYPE: small HOLE: false
100. 6-phosphogluconolactonase: D-glucono-δ-lactone-6-phosphate + H2O => 6-phospho-D-gluconate
   GENE_ASSOCIATION: ( BCI_0244_pgl ) PROTEIN_ASSOCIATION: ( 6-phosphogluconolactonase ) PROTEIN_CLASS: 3.1.1.31 SUBSYSTEM: formaldehyde oxidation I SUBSYSTEM: pentose phosphate pathway SUBSYSTEM: pentose phosphate pathway (oxidative branch) SIDE: WATER GENERIC: false TYPE: small HOLE: false
101. Dephospho-CoA kinase: ATP + dephospho-CoA => coenzyme A + ADP
   GENE_ASSOCIATION: ( BCI_0514_coaE ) PROTEIN_ASSOCIATION: ( dephospho-CoA kinase ) PROTEIN_CLASS: 2.7.1.24 SUBSYSTEM: coenzyme A biosynthesis SIDE: ATP SIDE: ADP COFACTOR: ATP COFACTOR: ADP GENERIC: false TYPE: small HOLE: false
102. Glucose-6-phosphate isomerase: β-D-glucose-6-phosphate <=> fructose-6-phosphate
   GENE_ASSOCIATION: ( BCI_0012_pgi ) PROTEIN_ASSOCIATION: ( Glucose-6-phosphate isomerase (GPI) (Phosphoglucose isomerase) (PGI) (Phosphohexose isomerase) (PHI)//PGLUCISOM-RXN//Glucose-6-phosphate isomerase ) PROTEIN_CLASS: 5.3.1.9 SUBSYSTEM: glycolysis I SUBSYSTEM: formaldehyde oxidation I SUBSYSTEM: superpathway of glycolysis, pyruvate dehydrogenase, TCA, and glyoxylate bypass SUBSYSTEM: gluconeogenesis GENERIC: false TYPE: small HOLE: false
103. 5-methyltetrahydropteroyltriglutamate--homocysteine S-methyltransferase: L-homocysteine + 5-methyltetrahydropteroyltri-L-glutamate => L-methionine + tetrahydropteroyltri-L-glutamate
   GENE_ASSOCIATION: ( BCI_0017_metE ) PROTEIN_ASSOCIATION: ( 5-methyltetrahydropteroyltriglutamate-- homocysteine methyltransferase//HOMOCYSMET-RXN ) PROTEIN_CLASS: 2.1.1.14 SUBSYSTEM: methionine biosynthesis I SUBSYSTEM: S-adenosyl-L-methionine cycle SIDE: CPD__45__1302 SIDE: CPD__45__1301 GENERIC: false TYPE: small HOLE: false
104. Thiamine-phosphate pyrophosphorylase: 4-amino-5-hydroxymethyl-2-methylpyrimidine-pyrophosphate + 4-methyl-5-(β-hydroxyethyl)thiazole phosphate => diphosphate + thiamine-phosphate
   GENE_ASSOCIATION: ( BCI_0042_thiE ) PROTEIN_ASSOCIATION: ( thiamine-phosphate pyrophosphorylase//THI-P-SYN-RXN ) PROTEIN_CLASS: 2.5.1.3 SUBSYSTEM: thiamine biosynthesis SIDE: PPI GENERIC: false TYPE: small HOLE: false
105. ribulose phosphate 3-epimerase: D-ribulose-5-phosphate <=> D-xylulose-5-phosphate
   GENE_ASSOCIATION: ( BCI_0022_rpe ) PROTEIN_ASSOCIATION: ( ribulose-phosphate 3-epimerase ) PROTEIN_CLASS: 5.1.3.1 SUBSYSTEM: pentose phosphate pathway SUBSYSTEM: pentose phosphate pathway (partial) SUBSYSTEM: pentose phosphate pathway (non-oxidative branch) SUBSYSTEM: formaldehyde assimilation II (RuMP Cycle) GENERIC: false TYPE: small HOLE: false
106. Riboflavin kinase: ATP + riboflavin => ADP + FMN
   GENE_ASSOCIATION: ( BCI_0555_ribF ) PROTEIN_ASSOCIATION: ( riboflavin biosynthesis protein RibF ) PROTEIN_CLASS: 2.7.1.26 SUBSYSTEM: 5,6-dimethylbenzimidazole biosynthesis SUBSYSTEM: flavin biosynthesis SIDE: ATP SIDE: ADP COFACTOR: ATP COFACTOR: ADP GENERIC: false TYPE: small HOLE: false
107. Sirohydrochlorin ferrochelatase: Fe2+ + sirohydrochlorin => 2 H+ + siroheme
   GENE_ASSOCIATION: ( BCI_0215_cysG ) PROTEIN_ASSOCIATION: ( siroheme synthase ) PROTEIN_CLASS: 4.99.1.4 SUBSYSTEM: siroheme biosynthesis SIDE: FE__43__2 SIDE: PROTON GENERIC: false TYPE: small HOLE: false
108. Methylenetetrahydrofolate reductase (NADPH): NAD(P)H + 5,10-methylene-THF + H+ => NAD(P)+ + 5-methyl-THF
   GENE_ASSOCIATION: ( BCI_0162_metF ) PROTEIN_ASSOCIATION: ( 5,10-methylenetetrahydrofolate reductase ) PROTEIN_CLASS: 1.5.1.20 SUBSYSTEM: formylTHF biosynthesis II SUBSYSTEM: folate transformations SIDE: NADH__45__P__45__OR__45__NOP SIDE: PROTON SIDE: NAD__45__P__45__OR__45__NOP COFACTOR: NADH__45__P__45__OR__45__NOP COFACTOR: NAD__45__P__45__OR__45__NOP GENERIC: true TYPE: small HOLE: false
109. Phosphate acetyltransferase: phosphate + acetyl-CoA <=> coenzyme A + acetylphosphate
   GENE_ASSOCIATION: ( BCI_0383_pta ) PROTEIN_ASSOCIATION: ( phosphate acetyltransferase//PHOSACETYLTRANS-RXN ) PROTEIN_CLASS: 2.3.1.8 SUBSYSTEM: mixed acid fermentation SUBSYSTEM: sulfoacetaldehyde degradation SUBSYSTEM: acetate formation from acetyl-CoA I SUBSYSTEM: pyruvate fermentation to acetate II SUBSYSTEM: pyruvate fermentation to acetate IV SIDE: __124__Pi__124__ SIDE: CO__45__A COFACTOR: ACETYL__45__COA COFACTOR: CO__45__A GENERIC: false TYPE: small HOLE: false
110. Pantetheine-phosphate adenylyltransferase: ATP + pantetheine 4'-phosphate => diphosphate + dephospho-CoA
   GENE_ASSOCIATION: ( BCI_0176_coaD ) PROTEIN_ASSOCIATION: ( pantetheine-phosphate adenylyltransferase ) PROTEIN_CLASS: 2.7.7.3 SUBSYSTEM: coenzyme A biosynthesis SIDE: ATP SIDE: PPI GENERIC: false TYPE: small HOLE: false
111. 8-amino-7-oxononanoate synthase: L-alanine + pimeloyl-CoA => coenzyme A + 7-keto-8-aminopelargonate + CO2
   GENE_ASSOCIATION: ( BCI_0247_bioF ) PROTEIN_ASSOCIATION: ( 8-amino-7-oxononanoate synthase ) PROTEIN_CLASS: 2.3.1.47 SUBSYSTEM: biotin biosynthesis II SUBSYSTEM: biotin biosynthesis I SIDE: CO__45__A SIDE: CARBON__45__DIOXIDE COFACTOR: CPD__45__558 COFACTOR: CO__45__A GENERIC: false TYPE: small HOLE: false
112. 5-formyltetrahydrofolate cyclo-ligase: 5-formyl-tetrahydrofolate + ATP <=> ADP + 5,10-methenyltetrahydrofolate + phosphate
   GENE_ASSOCIATION: ( BCI_0648 ) PROTEIN_ASSOCIATION: ( 5-formyltetrahydrofolate cyclo-ligase family protein//5-formyltetrahydrofolate cyclo-ligase ) PROTEIN_CLASS: 6.3.3.2 SUBSYSTEM: formylTHF biosynthesis II SUBSYSTEM: folate transformations SIDE: ATP SIDE: ADP SIDE: __124__Pi__124__ COFACTOR: ATP COFACTOR: ADP COFACTOR: __124__Pi__124__ GENERIC: false TYPE: small HOLE: false
113. NA: iminoaspartate + dihydroxy-acetone phosphate => 2 H2O + phosphate + quinolinate
   GENE_ASSOCIATION: ( BCI_0102_nadA ) PROTEIN_ASSOCIATION: ( quinolinate synthetase ) PROTEIN_CLASS: NA SUBSYSTEM: NAD biosynthesis I (from aspartate) SUBSYSTEM: aspartate superpathway SIDE: DIHYDROXY__45__ACETONE__45__PHOSPHATE SIDE: WATER SIDE: __124__Pi__124__ GENERIC: false TYPE: small HOLE: false
114. Triosephosphate isomerase: D-glyceraldehyde-3-phosphate <=> dihydroxy-acetone phosphate
   GENE_ASSOCIATION: ( BCI_0169_tpiA ) PROTEIN_ASSOCIATION: ( Triosephosphate isomerase (TIM) (Triose-phosphate isomerase)//TRIOSEPISOMERIZATION-RXN//Triose-phosphate isomerase ) PROTEIN_CLASS: 5.3.1.1 SUBSYSTEM: glycolysis I SUBSYSTEM: superpathway of glycolysis, pyruvate dehydrogenase, TCA, and glyoxylate bypass GENERIC: false TYPE: small HOLE: false
115. 2-C-methyl-D-erythritol 2,4-cyclodiphosphate synthase: 2-phospho-4-(cytidine 5'-diphospho)-2-C-methyl-D-erythritol => 2-C-methyl-D-erythritol-2,4-cyclodiphosphate + CMP
   GENE_ASSOCIATION: ( BCI_0210_ispF ) PROTEIN_ASSOCIATION: ( 2C-methyl-D-erythritol 2,4-cyclodiphosphate synthase//RXN0-302 ) PROTEIN_CLASS: 4.6.1.12 SUBSYSTEM: methylerythritol phosphate pathway SIDE: CMP GENERIC: false TYPE: small HOLE: false
116. FMN adenylyltransferase: FMN + ATP => diphosphate + FAD
   GENE_ASSOCIATION: ( BCI_0555_ribF ) PROTEIN_ASSOCIATION: ( riboflavin biosynthesis protein RibF ) PROTEIN_CLASS: 2.7.7.2 SUBSYSTEM: flavin biosynthesis SIDE: ATP SIDE: PPI GENERIC: false TYPE: small HOLE: false
117. Dihydroneopterin aldolase: 7,8-dihydro-D-neopterin => glycolaldehyde + 6-hydroxymethyl-7,8-dihydropterin
   GENE_ASSOCIATION: ( BCI_0620_folB ) PROTEIN_ASSOCIATION: ( dihydroneopterin aldolase ) PROTEIN_CLASS: 4.1.2.25 SUBSYSTEM: tetrahydrofolate biosynthesis II SUBSYSTEM: tetrahydrofolate biosynthesis I SIDE: GLYCOLALDEHYDE GENERIC: false TYPE: small HOLE: false
118. Amidophosphoribosyltransferase: 5-phosphoribosyl 1-pyrophosphate + L-glutamine + H2O => diphosphate + L-glutamate + 5-phospho-β-D-ribosyl-amine
   GENE_ASSOCIATION: ( BCI_0368_purF ) PROTEIN_ASSOCIATION: ( amidophosphoribosyltransferase ) PROTEIN_CLASS: 2.4.2.14 SUBSYSTEM: purine nucleotides de novo biosynthesis II SUBSYSTEM: purine nucleotides de novo biosynthesis I SIDE: GLN SIDE: WATER SIDE: PPI SIDE: GLT GENERIC: false TYPE: small HOLE: false
119. 6-pyruvoyltetrahydropterin synthase: 7,8-dihydroneopterin triphosphate => 6-pyruvoyl tetrahydropterin + PPPi
   GENE_ASSOCIATION: ( BCI_0219 ) PROTEIN_ASSOCIATION: ( 6-pyruvoyl-tetrahydropterin synthase ) PROTEIN_CLASS: 4.2.3.12 SUBSYSTEM: tetrahydrobioprein biosynthesis I SIDE: P3I GENERIC: false TYPE: small HOLE: false
120. Pyruvate kinase: ADP + phosphoenolpyruvate => ATP + pyruvate
   GENE_ASSOCIATION: ( BCI_0310_pykA ) PROTEIN_ASSOCIATION: ( pyruvate kinase ) PROTEIN_CLASS: 2.7.1.40 SUBSYSTEM: glycolysis I SUBSYSTEM: mixed acid fermentation SUBSYSTEM: respiration (anaerobic) SUBSYSTEM: superpathway of glycolysis, pyruvate dehydrogenase, TCA, and glyoxylate bypass SIDE: ADP SIDE: ATP COFACTOR: ADP COFACTOR: ATP GENERIC: false TYPE: small HOLE: false
121. NA: ATP + GDP => ADP + GTP
   GENE_ASSOCIATION: ( BCI_0007_ndk ) PROTEIN_ASSOCIATION: ( Nucleoside diphosphate kinase (NDK) (NDP kinase) (Nucleoside-2-P kinase)//CDPKIN-RXN//DADPKIN-RXN//DCDPKIN-RXN//DGDPKIN-RXN//DTDPKIN-RXN//DUDPKIN-RXN//GDPKIN-RXN//NUCLEOSIDE-DIP-KIN-RXN//UDPKIN-RXN ) PROTEIN_CLASS: 2.7.4.6 SUBSYSTEM: purine nucleotides de novo biosynthesis I COFACTOR: ATP COFACTOR: GDP COFACTOR: ADP COFACTOR: GTP GENERIC: false TYPE: small HOLE: false
122. Adenylosuccinate lyase: 5'-phosphoribosyl-4-(N-succinocarboxamide)-5-aminoimidazole => aminoimidazole carboxamide ribonucleotide + fumarate
   GENE_ASSOCIATION: ( BCI_0423_purB ) PROTEIN_ASSOCIATION: ( adenylosuccinate lyase//AICARSYN-RXN ) PROTEIN_CLASS: 4.3.2.2 SUBSYSTEM: purine nucleotides de novo biosynthesis II SUBSYSTEM: purine nucleotides de novo biosynthesis I SIDE: FUM GENERIC: false TYPE: small HOLE: false
123. Glucose-6-phosphate 1-dehydrogenase: NADP+ + β-D-glucose-6-phosphate => H+ + NADPH + D-glucono-δ-lactone-6-phosphate
   GENE_ASSOCIATION: ( BCI_0309_zwf ) PROTEIN_ASSOCIATION: ( glucose-6-phosphate 1-dehydrogenase ) PROTEIN_CLASS: 1.1.1.49 SUBSYSTEM: formaldehyde oxidation I SUBSYSTEM: pentose phosphate pathway SUBSYSTEM: pentose phosphate pathway (oxidative branch) SIDE: NADP SIDE: PROTON SIDE: NADPH COFACTOR: NADP COFACTOR: NADPH GENERIC: false TYPE: small HOLE: false
124. NA: UDP + ATP => ADP + UTP
   GENE_ASSOCIATION: ( BCI_0007_ndk ) PROTEIN_ASSOCIATION: ( Nucleoside diphosphate kinase (NDK) (NDP kinase) (Nucleoside-2-P kinase)//CDPKIN-RXN//DADPKIN-RXN//DCDPKIN-RXN//DGDPKIN-RXN//DTDPKIN-RXN//DUDPKIN-RXN//GDPKIN-RXN//NUCLEOSIDE-DIP-KIN-RXN//UDPKIN-RXN ) PROTEIN_CLASS: 2.7.4.6 SUBSYSTEM: pyrimidine ribonucleotides interconversion SUBSYSTEM: de novo biosynthesis of pyrimidine ribonucleotides SIDE: ATP SIDE: ADP COFACTOR: UDP COFACTOR: ATP COFACTOR: ADP COFACTOR: UTP GENERIC: false TYPE: small HOLE: false
125. Aminodeoxychorismate synthase: L-glutamine + chorismate => 4-amino-4-deoxychorismate + L-glutamate
   GENE_ASSOCIATION: ( BCI_0549_pabA ) or ( BCI_0453_pabB ) PROTEIN_ASSOCIATION: ( Para-aminobenzoate synthase, glutamine amidotransferase component ) or ( para-aminobenzoate synthase, component I ) PROTEIN_CLASS: 6.3.5.8 SUBSYSTEM: tetrahydrofolate biosynthesis II SUBSYSTEM: tetrahydrofolate biosynthesis I SIDE: GLN SIDE: GLT GENERIC: false TYPE: small HOLE: false
126. Phosphopantothenoylcysteine decarboxylase: R-4'-phosphopantothenoyl-L-cysteine => pantetheine 4'-phosphate + CO2
   GENE_ASSOCIATION: ( BCI_0183_dfp ) PROTEIN_ASSOCIATION: ( phosphopantothenoylcysteine decarboxylase/phosphopantothenate--cysteine ligase ) PROTEIN_CLASS: 4.1.1.36 SUBSYSTEM: coenzyme A biosynthesis SIDE: CARBON__45__DIOXIDE GENERIC: false TYPE: small HOLE: false
127. NA: UMP + ATP => UDP + ADP
   GENE_ASSOCIATION: ( BCI_0254_cmk ) or ( BCI_0529_pyrH ) PROTEIN_ASSOCIATION: ( cytidylate kinase ) or ( uridylate kinase ) PROTEIN_CLASS: 2.7.4.14 SUBSYSTEM: pyrimidine ribonucleotides interconversion SUBSYSTEM: salvage pathways of purine and pyrimidine nucleotides SUBSYSTEM: de novo biosynthesis of pyrimidine ribonucleotides SIDE: ATP COFACTOR: ATP COFACTOR: ADP GENERIC: false TYPE: small HOLE: false
128. 2-amino-4-hydroxy-6-hydroxymethyldihydropteridine pyrophosphokinase: 6-hydroxymethyl-7,8-dihydropterin + ATP => (2-amino-4-hydroxy-7,8-dihydropteridin-6-yl)methyl diphosphate + AMP
   GENE_ASSOCIATION: ( BCI_0229_folK ) PROTEIN_ASSOCIATION: ( 7, 8-dihydro-6-hydroxymethylpterin-pyrophosphokina se//H2PTERIDINEPYROPHOSPHOKIN-RXN ) PROTEIN_CLASS: 2.7.6.3 SUBSYSTEM: tetrahydrofolate biosynthesis II SUBSYSTEM: tetrahydrofolate biosynthesis I SIDE: ATP SIDE: AMP COFACTOR: ATP COFACTOR: AMP GENERIC: false TYPE: small HOLE: false
129. Histidinol dehydrogenase: NAD+ + H2O + histidinal => L-histidine + NADH
   GENE_ASSOCIATION: ( BCI_0404_hisD ) PROTEIN_ASSOCIATION: ( histidinol dehydrogenase//HISTALDEHYD-RXN ) PROTEIN_CLASS: 1.1.1.23 SUBSYSTEM: histidine biosynthesis I SIDE: NAD SIDE: WATER SIDE: NADH COFACTOR: NAD COFACTOR: NADH GENERIC: false TYPE: small HOLE: false
130. phosphoribosylformylglycinamidine synthetase: H2O + ATP + L-glutamine + 5'-phosphoribosyl-N-formylglycineamide => L-glutamate + 5-phosphoribosyl-N-formylglycineamidine + ADP + phosphate
   GENE_ASSOCIATION: ( BCI_0002_purL ) PROTEIN_ASSOCIATION: ( phosphoribosylformylglycinamidine synthase ) PROTEIN_CLASS: 6.3.5.3 SUBSYSTEM: purine nucleotides de novo biosynthesis II SUBSYSTEM: purine nucleotides de novo biosynthesis I SIDE: WATER SIDE: GLN SIDE: GLT SIDE: __124__Pi__124__ COFACTOR: ATP COFACTOR: ADP COFACTOR: __124__Pi__124__ GENERIC: false TYPE: small HOLE: false
131. NAD(+) synthetase: deamido-NAD + ammonia + ATP => diphosphate + AMP + NAD+
   GENE_ASSOCIATION: ( BCI_0288_nadE ) PROTEIN_ASSOCIATION: ( NAD synthetase//NAD-SYNTH-NH3-RXN ) PROTEIN_CLASS: 6.3.1.5 SUBSYSTEM: NAD biosynthesis I (from aspartate) SUBSYSTEM: aspartate superpathway SIDE: AMMONIA SIDE: ATP SIDE: PPI SIDE: AMP COFACTOR: ATP COFACTOR: PPI COFACTOR: AMP GENERIC: false TYPE: small HOLE: false
132. Phosphatidylserine decarboxylase: an L-1-phosphatidylserine => an L-1-phosphatidyl-ethanolamine + CO2
   GENE_ASSOCIATION: ( BCI_0587_psd ) PROTEIN_ASSOCIATION: ( Phosphatidylserine decarboxylase proenzyme [Contains: Phosphatidylserine decarboxylase alpha chain; Phosphatidylserine decarboxylase beta chain]//PHOSPHASERDECARB-RXN//Phosphatidylserine decarboxylase ) PROTEIN_CLASS: 4.1.1.65 SUBSYSTEM: phospholipid biosynthesis I SUBSYSTEM: phosphatidyl-ethanolamine biosynthesis SIDE: CARBON__45__DIOXIDE GENERIC: true TYPE: small HOLE: false
133. NA: oxygen + L-aspartate => H2O2 + iminoaspartate
   GENE_ASSOCIATION: ( BCI_0614_nadB ) PROTEIN_ASSOCIATION: ( L-aspartate oxidase ) PROTEIN_CLASS: 1.4.3.- SUBSYSTEM: NAD biosynthesis I (from aspartate) SUBSYSTEM: aspartate superpathway SIDE: OXYGEN__45__MOLECULE SIDE: HYDROGEN__45__PEROXIDE GENERIC: false TYPE: small HOLE: false
134. Aspartate ammonia-lyase: L-aspartate => fumarate + ammonia
   GENE_ASSOCIATION: ( BCI_0593_aspA ) PROTEIN_ASSOCIATION: ( aspartate ammonia-lyase ) PROTEIN_CLASS: 4.3.1.1 SUBSYSTEM: glutamate degradation II SIDE: AMMONIA GENERIC: false TYPE: small HOLE: false
135. NA: 2 an L-1-phosphatidyl-glycerol => cardiolipin + glycerol
   GENE_ASSOCIATION: ( BCI_0305_cls ) PROTEIN_ASSOCIATION: ( cardiolipin synthetase ) PROTEIN_CLASS: 2.7.8.- SUBSYSTEM: phospholipid biosynthesis I SUBSYSTEM: cardiolipin biosynthesis I SIDE: GLYCEROL GENERIC: true TYPE: small HOLE: false
136. NA: phosphoribulosylformimino-AICAR-P + L-glutamine => D-erythro-imidazole-glycerol-phosphate + L-glutamate + aminoimidazole carboxamide ribonucleotide
   GENE_ASSOCIATION: ( BCI_0401_hisH ) or ( BCI_0399_hisF ) PROTEIN_ASSOCIATION: ( imidazole glycerol phosphate synthase, glutamine amidotransferase subunit ) or ( imidazole glycerol phosphate synthase subunit HisF ) PROTEIN_CLASS: 2.4.2.- SUBSYSTEM: histidine biosynthesis I SIDE: GLN SIDE: GLT GENERIC: false TYPE: small HOLE: false
137. NA: ATP + dUDP => ADP + dUTP
   GENE_ASSOCIATION: ( BCI_0007_ndk ) PROTEIN_ASSOCIATION: ( Nucleoside diphosphate kinase (NDK) (NDP kinase) (Nucleoside-2-P kinase)//CDPKIN-RXN//DADPKIN-RXN//DCDPKIN-RXN//DGDPKIN-RXN//DTDPKIN-RXN//DUDPKIN-RXN//GDPKIN-RXN//NUCLEOSIDE-DIP-KIN-RXN//UDPKIN-RXN ) PROTEIN_CLASS: 2.7.4.6 SUBSYSTEM: de novo biosynthesis of pyrimidine deoxyribonucleotides SIDE: ATP SIDE: ADP COFACTOR: ATP COFACTOR: ADP GENERIC: false TYPE: small HOLE: false
138. NA: H+ + (2S)-2-amino-3-oxo-4-phosphonooxybutanoate => 1-amino-propan-2-one-3-phosphate + CO2
   GENE_ASSOCIATION: NA PROTEIN_ASSOCIATION: NA PROTEIN_CLASS: NA SUBSYSTEM: pyridoxal 5'-phosphate biosynthesis SUBSYSTEM: superpathway of pyridoxal 5'-phosphate biosynthesis and salvage SIDE: PROTON SIDE: CARBON__45__DIOXIDE GENERIC: false TYPE: small HOLE: false
139. UDP-N-acetylglucosamine pyrophosphorylase: UTP + N-acetyl-glucosamine-1-phosphate => diphosphate + UDP-N-acetyl-D-glucosamine
   GENE_ASSOCIATION: ( BCI_0139_glmU ) PROTEIN_ASSOCIATION: ( Bifunctional protein glmU [Includes: UDP-N-acetylglucosamine pyrophosphorylase (N-acetylglucosamine-1-phosphate uridyltransferase); Glucosamine-1-phosphate N-acetyltransferase ]//2.3.1.157-RXN//NAG1P- ) PROTEIN_CLASS: 2.7.7.23 SUBSYSTEM: UDP-N-acetyl-D-glucosamine biosynthesis I SIDE: UTP SIDE: PPI GENERIC: false TYPE: small HOLE: false
140. Adenosylhomocysteine nucleosidase: H2O + S-adenosyl-L-homocysteine <=> S-ribosyl-L-homocysteine + adenine
   GENE_ASSOCIATION: ( BCI_0224_pfs ) PROTEIN_ASSOCIATION: ( MTA/SAH nucleosidase ) PROTEIN_CLASS: 3.2.2.9 GENERIC: false TYPE: small HOLE: false
141. Acetate kinase: ATP + acetate <=> acetylphosphate + ADP
   GENE_ASSOCIATION: ( BCI_0382_ackA ) PROTEIN_ASSOCIATION: ( acetate kinase//ACETATEKIN-RXN ) PROTEIN_CLASS: 2.7.2.1 SUBSYSTEM: mixed acid fermentation SUBSYSTEM: acetate formation from acetyl-CoA I SUBSYSTEM: pyruvate fermentation to acetate II SUBSYSTEM: pyruvate fermentation to acetate IV SIDE: ATP SIDE: ADP COFACTOR: ATP COFACTOR: ADP GENERIC: false TYPE: small HOLE: false
142. Thymidylate kinase: dTMP + ATP => ADP + dTDP
   GENE_ASSOCIATION: ( BCI_0431_tmk ) PROTEIN_ASSOCIATION: ( thymidylate kinase//DTMPKI-RXN ) PROTEIN_CLASS: 2.7.4.9 SUBSYSTEM: de novo biosynthesis of pyrimidine deoxyribonucleotides SUBSYSTEM: salvage pathways of purine and pyrimidine nucleotides SIDE: ATP COFACTOR: ATP COFACTOR: ADP GENERIC: false TYPE: small HOLE: false
143. NA: isopentenyl diphosphate + (E,E)-farnesyl diphosphate => diphosphate + 2-cis,6-trans,10-trans-geranylgeranyl diphosphate
   GENE_ASSOCIATION: ( BCI_0532_uppS ) PROTEIN_ASSOCIATION: ( undecaprenyl diphosphate synthase ) PROTEIN_CLASS: 2.5.1.31 SUBSYSTEM: undecaprenyl diphosphate biosynthesis SIDE: DELTA3__45__ISOPENTENYL__45__PP SIDE: PPI GENERIC: false TYPE: small HOLE: false
144. Aspartate carbamoyltransferase: carbamoyl-phosphate + L-aspartate => phosphate + N-carbamoyl-L-aspartate
   GENE_ASSOCIATION: ( BCI_0258_pyrB ) or ( BCI_0259_pyrI ) PROTEIN_ASSOCIATION: ( aspartate carbamoyltransferase ) or ( aspartate carbamoyltransferase regulatory subunit//ASPCARBTRANS-RXN ) PROTEIN_CLASS: 2.1.3.2 SUBSYSTEM: de novo biosynthesis of uridine-5'-monophosphate SUBSYSTEM: de novo biosynthesis of pyrimidine ribonucleotides SIDE: L__45__ASPARTATE SIDE: __124__Pi__124__ GENERIC: false TYPE: small HOLE: false
145. NA: erythronate-4-phosphate + NAD+ => NADH + 2-oxo-3-hydroxy-4-phosphobutanoate
   GENE_ASSOCIATION: ( BCI_0363_pdxB ) PROTEIN_ASSOCIATION: ( Erythronate-4-phosphate dehydrogenase//ERYTHRON4PDEHYDROG-RXN ) PROTEIN_CLASS: 1.1.1.290 SUBSYSTEM: pyridoxal 5'-phosphate biosynthesis SUBSYSTEM: superpathway of pyridoxal 5'-phosphate biosynthesis and salvage SIDE: NAD SIDE: NADH COFACTOR: NAD COFACTOR: NADH GENERIC: false TYPE: small HOLE: false
146. NA: formate + ATP + 5-phospho-ribosyl-glycineamide => ADP + phosphate + 5'-phosphoribosyl-N-formylglycineamide
   GENE_ASSOCIATION: ( BCI_0073_purN ) PROTEIN_ASSOCIATION: ( phosphoribosylglycinamide formyltransferase ) PROTEIN_CLASS: 2.1.2.- SUBSYSTEM: purine nucleotides de novo biosynthesis I SIDE: FORMATE SIDE: __124__Pi__124__ COFACTOR: ATP COFACTOR: ADP COFACTOR: __124__Pi__124__ GENERIC: false TYPE: small HOLE: false
147. Phosphoribosylaminoimidazole carboxylase: 5-aminoimidazole ribonucleotide + CO2 => 4-carboxyaminoimidazole ribonucleotide
   GENE_ASSOCIATION: ( BCI_0120_purE ) or ( BCI_0119_purK ) PROTEIN_ASSOCIATION: ( phosphoribosylaminoimidazole carboxylase, catalytic subunit ) or ( phosphoribosylaminoimidazole carboxylase ATPase subunit ) PROTEIN_CLASS: 4.1.1.21 SUBSYSTEM: purine nucleotides de novo biosynthesis II SIDE: CARBON__45__DIOXIDE GENERIC: false TYPE: small HOLE: false
148. D-alanine--D-alanine ligase: ATP + 2 D-alanine => D-alanyl-D-alanine + ADP + phosphate
   GENE_ASSOCIATION: ( BCI_0388_ddlA ) PROTEIN_ASSOCIATION: ( D-ala D-ala ligase ) PROTEIN_CLASS: 6.3.2.4 SUBSYSTEM: peptidoglycan biosynthesis I SIDE: ATP SIDE: ADP SIDE: __124__Pi__124__ COFACTOR: ATP COFACTOR: ADP COFACTOR: __124__Pi__124__ GENERIC: false TYPE: small HOLE: false
149. UDP-N-acetylglucosamine 1-carboxyvinyltransferase: UDP-N-acetyl-D-glucosamine + phosphoenolpyruvate => phosphate + UDP-GlcNAc-enolpyruvate
   GENE_ASSOCIATION: ( BCI_0028_murA ) PROTEIN_ASSOCIATION: ( UDP-N-acetylglucosamine 1-carboxyvinyltransferase ) PROTEIN_CLASS: 2.5.1.7 SUBSYSTEM: peptidoglycan biosynthesis I SIDE: PHOSPHO__45__ENOL__45__PYRUVATE SIDE: __124__Pi__124__ GENERIC: false TYPE: small HOLE: false
150. Undecaprenyldiphospho-muramoylpentapeptide β-N- acetylglucosaminyltransferase: UDP-N-acetyl-D-glucosamine + N-acetylmuramoyl-L-alanyl-D-glutamyl-meso-2,6-diaminoheptane-D-alanyl-D-alanine-diphosphoundecaprenol <=> UDP + N-acetylmuramoyl-L-alanyl-D-glutamyl-meso-2,6-diaminoheptane-D-alanyl-D-alanine-diphosphoundecaprenyl-N-acetylglucosamine
   GENE_ASSOCIATION: ( BCI_0519_murG ) PROTEIN_ASSOCIATION: ( UDP-N-acetylglucosamine--N-acetylmuramyl- (pentapeptide) pyrophosphoryl-undecaprenol N-acetylglucosamine transferase ) PROTEIN_CLASS: 2.4.1.227 SUBSYSTEM: peptidoglycan biosynthesis I COFACTOR: UDP__45__N__45__ACETYL__45__D__45__GLUCOSAMINE COFACTOR: UDP GENERIC: false TYPE: small HOLE: false
151. NA: pyruvate + D-glyceraldehyde-3-phosphate => CO2 + 1-deoxy-D-xylulose 5-phosphate
   GENE_ASSOCIATION: ( BCI_0275_dxs ) PROTEIN_ASSOCIATION: ( 1-deoxy-D-xylulose-5-phosphate synthase (1-deoxyxylulose- 5-phosphate synthase) (DXP synthase) (DXPS)//DXS-RXN//1-deoxy-D-xylulose-5-phosphate synthase ) PROTEIN_CLASS: 2.2.1.7 SUBSYSTEM: pyridoxal 5'-phosphate biosynthesis SUBSYSTEM: superpathway of pyridoxal 5'-phosphate biosynthesis and salvage SUBSYSTEM: methylerythritol phosphate pathway SUBSYSTEM: thiamine biosynthesis SIDE: CARBON__45__DIOXIDE GENERIC: false TYPE: small HOLE: false